Curated chemical-gene interactions, Comparative Toxicogenomics Database
Organism: organism not stated

Interactions in context:
- the compound binds to and results in increased activity of DRD1 protein (PMID 10900248, 11268215, 11522464)

Compound: SK&F 81297 (MeSH C067113)
